Biosynthesis of malacidin A, malacidin B in uncultured bacterium

Organism: uncultured bacterium (NCBI taxon 77133)
Biosynthetic class: NRPS, Type I
Locus: KY654519.1. Evidence linking the locus to the compound: Heterologous expression
Annotation: completeness complete, quality questionable.

Compounds
malacidin A: C56H88N12O20, 1248.6238 Da; SMILES C[C@@H]1C[C@H]2C(=O)NC([C@@H](C(=O)N[C@@H](C(=O)N[C@H](C(=O)N[C@H](C(=O)N[C@H](C(=O)NCC(=O)N[C@@H](C(=O)N[C@H](C(=O)N2C1)C(C)C)C(C)C(=O)O)CC(=O)O)C(C(=O)O)O)CCCCN)C(C)C)NC(=O)[C@H](C(C)C(=O)O)NC(=O)/C=C/C=C\CCC(C)C)C; bioactivity: antibacterial; structure evidence: NMR; Mass spectrometry; database ids pubchem:132282518, chebi:140173
malacidin B: C57H90N12O20, 1262.6394 Da; SMILES CCC(C)CC/C=C\C=C\C(=O)N[C@@H](C(C)C(=O)O)C(=O)N[C@H]1C(NC(=O)[C@@H]2C[C@H](CN2C(=O)[C@@H](NC(=O)[C@H](NC(=O)CNC(=O)[C@@H](NC(=O)[C@@H](NC(=O)[C@@H](NC(=O)[C@H](NC1=O)C(C)C)CCCCN)C(C(=O)O)O)CC(=O)O)C(C)C(=O)O)C(C)C)C)C; bioactivity: antibacterial; structure evidence: NMR; Mass spectrometry; database ids pubchem:132282519, chebi:140174

Genes, in cluster order
ARU08060.1 (152 aa, - strand): hypothetical protein
ARU08061.1 (257 aa, - strand): hypothetical protein. predicted role: other
ARU08062.1 (308 aa, - strand): hypothetical protein. predicted role: regulatory
mlcA (ARU08063.1; 1043 aa, + strand): mlcA. role: scaffold biosynthesis; domain order AMP-binding - PCP - Thioesterase
mlcB (ARU08064.1; 298 aa, + strand): mlcB. role: regulation
mlcC (ARU08065.1; 312 aa, + strand): mlcC. role: regulation; domain order TauD
mlcD (ARU08066.1; 271 aa, - strand): mlcD. role: transport
mlcE (ARU08067.1; 405 aa, - strand): mlcE. role: precursor biosynthesis
mlcF (ARU08068.1; 157 aa, - strand): mlcF. role: precursor biosynthesis
mlcG (ARU08069.1; 587 aa, + strand): mlcG. role: precursor biosynthesis; domain order CAL_domain
mlcH (ARU08070.1; 477 aa, + strand): mlcH. role: precursor biosynthesis; domains Acyl-CoA_dh_N, Acyl-CoA_dh_M, Acyl-CoA_dh_1
mlcI (ARU08071.1; 531 aa, + strand): mlcI. role: precursor biosynthesis; domains Acyl-CoA_dh_M, Acyl-CoA_dh_1
mlcJ (ARU08072.1; 89 aa, + strand): mlcJ. role: precursor biosynthesis; domain order ACP
mlcK (ARU08073.1; 3064 aa, + strand): mlcK. role: scaffold biosynthesis; domain order Condensation_Starter - AMP-binding - PCP - Condensation_LCL - PCP - Condensation_LCL - AMP-binding - PCP - Epimerization - TIGR01720
mlcL (ARU08074.1; 5628 aa, + strand): mlcL. role: scaffold biosynthesis; domain order NRPS-COM_Nterm - Cglyc - AMP-binding - PCP - Condensation_LCL - AMP-binding - PCP - Condensation_LCL - AMP-binding - PCP - Condensation_LCL - AMP-binding - PCP - Condensation_LCL - AMP-binding - PCP - Epimerization - TIGR01720 - NRPS-COM_Cterm
mlcM (ARU08075.1; 2280 aa, + strand): mlcM. role: scaffold biosynthesis; domain order NRPS-COM_Nterm - Condensation_DCL - AMP-binding - PCP - Condensation_LCL - AMP-binding - PCP - Thioesterase
ARU08076.1 (405 aa, - strand): hypothetical protein
ARU08077.1 (64 aa, - strand): hypothetical protein
ARU08078.1 (197 aa, - strand): hypothetical protein. predicted role: biosynthetic, additional; domains Methyltransf_3
ARU08079.1 (164 aa, + strand): hypothetical protein
ARU08080.1 (287 aa, + strand): hypothetical protein
ARU08081.1 (134 aa, - strand): hypothetical protein
mlcN (ARU08082.1; 303 aa, - strand): mlcN. role: regulation; domain order TauD
mlcO (ARU08083.1; 311 aa, - strand): mlcO. role: transport
mlcP (ARU08084.1; 288 aa, - strand): mlcP. role: precursor biosynthesis
ARU08085.1 (71 aa, + strand): hypothetical protein
mlcQ (ARU08086.1; 361 aa, - strand): mlcQ. role: precursor biosynthesis; domain order PKS_ER
mlcR (ARU08087.1; 266 aa, - strand): mlcR. role: precursor biosynthesis; domains PhyH
mlcS (ARU08088.1; 751 aa, - strand): mlcS. role: precursor biosynthesis; domains PALP, ATP-grasp_3, Dala_Dala_lig_C
mlcT (ARU08089.1; 573 aa, - strand): mlcT. role: precursor biosynthesis
mlcU (ARU08090.1; 88 aa, + strand): mlcU. role: regulation
mlcV (ARU08091.1; 72 aa, + strand): mlcV. role: scaffold biosynthesis
ARU08092.1 (181 aa, + strand): hypothetical protein
mlcW (ARU08093.1; 228 aa, + strand): mlcW. role: regulation
ARU08094.1 (264 aa, + strand): hypothetical protein. predicted role: biosynthetic, additional
mlcX (ARU08095.1; 327 aa, + strand): mlcX. role: precursor biosynthesis
mlcY (ARU08096.1; 1015 aa, + strand): mlcY. role: regulation
ARU08097.1 (363 aa, - strand): hypothetical protein
ARU08098.1 (460 aa, - strand): hypothetical protein

Assembly line
Module 1 on mlcK (NRPS type1): condensation (Starter) - adenylation selecting 3-methylaspartic acid [Structure-based inference]
Module 2 on mlcA (NRPS type1): adenylation selecting 2,3-diamino-3-methylpropanoic acid [Structure-based inference]
Module 4 on mlcK (NRPS type1): condensation (LCL) - adenylation selecting valine [Structure-based inference] - epimerase
Module 5 on mlcL (NRPS type1): condensation - adenylation selecting lysine [Structure-based inference]
Module 6 on mlcL (NRPS type1): condensation (LCL) - adenylation selecting 3-hydroxyaspartic acid [Structure-based inference]
Module 7 on mlcL (NRPS type1): condensation (LCL) - adenylation selecting aspartic acid [Structure-based inference]
Module 8 on mlcL (NRPS type1): condensation (LCL) - adenylation selecting glycine [Structure-based inference]
Module 9 on mlcL (NRPS type1): condensation (LCL) - adenylation selecting 3-methylaspartic acid [Structure-based inference] - epimerase
Module 10 on mlcM (NRPS type1): condensation (DCL) - adenylation selecting valine [Structure-based inference]
Module 11 on mlcM (NRPS type1): condensation (LCL) - adenylation selecting 4R-methylproline [Structure-based inference]

References: PMID 29434326